Regulator: PIM2
Type: protein
Organism: Homo sapiens
Identifier: Q9P1W9
Protein name: Serine/threonine-protein kinase pim-2

Targets:
- PIM2 down-regulates Apoptosis (phenotype) (indirect). PMID 16146838
- PIM2 stabilizes CDKN1A by phosphorylation at Thr145. PMID 20307683
- PIM2 up-regulates the activity of EIF4EBP1 by phosphorylation. PMID 19290049
- PIM2 up-regulates the activity of NFATC1 by phosphorylation. PMID 31730483
- PIM2 stabilizes PFKFB3 by phosphorylation at Ser478. PMID 33931981
- PIM2 stabilizes PK (protein family) by phosphorylation. PMID 24142698
- PIM2 stabilizes PKM by phosphorylation at Thr454. PMID 24142698
- PIM2 up-regulates the activity of PSMD2 by phosphorylation at Ser361. PMID 31843888
- PIM2 down-regulates the activity of BAD by phosphorylation at Ser99, Ser118, Ser75. PMID 16403219
- PIM2 down-regulates BAD by phosphorylation at Ser118. PMID 10837473
- PIM2 destabilizes CDC25A by phosphorylation. PMID 22506047
- PIM2 down-regulates the activity of PK (protein family) by phosphorylation. PMID 24142698
- PIM2 down-regulates the activity of PRKAA1 by phosphorylation at Ser467. PMID 31358902